Regulon: BLA_0143 regulon
Species: Bifidobacterium longum subsp. infantis ATCC 15697
Database: RegPrecise 3
Biological process: Carbohydrate metabolism
Regulator family: LacI
Regulog: BLA_0143 - Bifidobacteriaceae
Regulator type: Transcription factor
Size: 1 genes in 1 operons
Method: comparative genomics reconstruction; positions are relative to the first gene's start codon

Regulated operons:
Operon Blon_1905
  Site: CGACTTAACCGCTTCAGATT at -161 (score 5)
  Blon_1905: Beta-glucosidase (EC 3.2.1.21)
